GTP:GTP guanylyltransferase
KEGG reaction R00012

Equation:
2 GTP <=> Diphosphate + P1,P4-Bis(5'-guanosyl) tetraphosphate

Compounds:
- Diphosphate (C00013, H4P2O7)
- GTP (C00044, C10H16N5O14P3)
- P1,P4-Bis(5'-guanosyl) tetraphosphate (C01261, C20H28N10O21P4)

Substrate-product pairs:
- GTP / P1,P4-Bis(5'-guanosyl) tetraphosphate (RC00002)

Enzymes:
- guanosine-triphosphate guanylyltransferase (EC 2.7.7.45)

Cross-references:
- RHEA: 18156
